UBA52P8 (Homo sapiens): relations recorded in Comparative Toxicogenomics Database

UBA52P8 is affected by aristolochic acid A [PMID 33212167].